Text mining of the figure suggests these Homo sapiens genes: MTOR, NOTCH1, MAML1, HES1

Caption: Molecular mechanisms by corilagin suppresses cholangiocarcinoma progression through Notch signaling pathway.
Paper: Corilagin suppresses cholangiocarcinoma progression through Notch signaling pathway in vitro and in vivo. YUE GU, et al. Int J Oncol. 2016 May;48(5):1868-1876. PMC4809656, F8
Pathway figure: Molecular mechanisms by corilagin suppresses cholangiocarcinoma progression through Notch signaling pathway
